GCN3 (SGD:S000001734)
GO-CAM causal activity model. Organism: Saccharomyces cerevisiae S288C.

Annotated activities:
- GCN3 has enzyme regulator activity [genetic interaction, mutant phenotype: PMID 8099443, PMID 8887689, PMID 9032257]
- GCN3 acts in cytoplasmic translational initiation [direct assay, genetic interaction, mutant phenotype, physical interaction: PMID 8099443, PMID 8506384, PMID 8887689, PMID 9032257]
- GCN3 acts in positive regulation of cellular response to amino acid starvation [genetic interaction, mutant phenotype: PMID 6351059]
- GCN3 has translation initiation factor activity [direct assay, mutant phenotype: PMID 8099443, PMID 8336705]
Other statements:
- GCN3 (contributes to guanyl-nucleotide exchange factor activity) [direct assay: PMID 8506384]
- GCN3 (located in cytosol) [high throughput direct assay: PMID 26928762]
- GCN3 (part of eukaryotic translation initiation factor 2B complex) [direct assay: PMID 8336705]
- GCN3 (part of eukaryotic translation initiation factor 2B complex) [direct assay: PMID 8506384]
- GCN3 (part of eukaryotic translation initiation factor 2B complex) [mutant phenotype: PMID 8099443]
- GCN3 (part of eukaryotic translation initiation factor 2B complex) [physical interaction: PMID 8506384]
- GCN3 (part of guanyl-nucleotide exchange factor complex) [direct assay: PMID 8506384]